succinate dehydrogenase subunit C
KEGG ortholog K00246
Symbol: frdC

## Reactions catalysed
- Quinone + Succinate <=> Hydroquinone + Fumarate (R02164)

## Pathways
- Citrate cycle (TCA cycle) (map00020)
- Oxidative phosphorylation (map00190)
- Pyruvate metabolism (map00620)
- Butanoate metabolism (map00650)
- Carbon fixation pathways in prokaryotes (map00720)
- Metabolic pathways (map01100)
- Biosynthesis of secondary metabolites (map01110)
- Microbial metabolism in diverse environments (map01120)
- Carbon metabolism (map01200)
- Two-component system (map02020)

## Modules
- Citrate cycle (TCA cycle, Krebs cycle) (M00009)
- Citrate cycle, second carbon oxidation, 2-oxoglutarate => oxaloacetate (M00011)
- Fumarate reductase, prokaryotes (M00150)
- Methylcitrate cycle (M00982)

## Genes in model organisms
- Escherichia coli K-12 MG1655: frdC
- Mycobacterium tuberculosis H37Rv: frdC

## Cross-references
- COG: COG3029

## References
- Iverson TM et al. Structure of the Escherichia coli fumarate reductase respiratory complex. Science 284:1961-6 (1999) doi:10.1126/science.284.5422.1961
